ATG16L1 (ATG16 autophagy related 16-like 1 (S. cerevisiae))
Signalling relations curated in SPIKE. Organism: Homo sapiens.

Member of: Atg5/12/16 (complex)
Upstream: ATG5 activates (+) ATG16L1 by physical interaction. Atg5-Atg12 complex binding to Atg16 is mediated by Atg5 [Mizushima 1999, PMID 10406794] [Mizushima 2003, PMID 12665549]
Upstream: Atg5/12 activates (+) ATG16L1 by physical interaction. The interaction is thorugh the ATG5 protein [Mizushima 2003, PMID 12665549] [Mizushima 1999, PMID 10406794] [Ohsumi 2001, PMID 11265251]
Upstream: RAB33B activates (+) ATG16L1 by physical interaction [Itoh 2008, PMID 18448665]
Downstream: ATG16L1 activates (+) Autophagosome by physical interaction. The interaction is while Atg16 is in Atg5/12/16 complex [Fujita 2008, PMID 18321988] [Mizushima 2003, PMID 12665549]
Downstream: ATG16L1 activates (+) CLTC by physical interaction. recruits Plasma membrane as source of membrane biogenesis [Ravikumar 2010, PMID 20639872]
Interacts with: ATG12 (Y2H) [PMID 17145710, 17353931]; GAN (IP) [PMID 20562859]; IKBKG (Y2H) [PMID 14743216, 17145710]; MAP1LC3B [PMID 20562859]; MAP1LC3C [PMID 20562859]; AGPS (IP) [PMID 20562859]; SNAPC4 (IP) [PMID 20562859]